RHEA:35575: averantin hydroxylase

Enzyme classification: EC 1.14.14.116, averantin hydroxylase
Equation: (1'S)-averantin + reduced [NADPH--hemoprotein reductase] + O2 = (1'S,5'R)-5'-hydroxyaverantin + oxidized [NADPH--hemoprotein reductase] + H2O
Left side:
- (1'S)-averantin [(S)-averantin(1−)]: CHEBI:77899; formula C20H19O7, charge -1; SMILES CCCCC[C@H](O)c1c(O)cc2c(c1O)C(=O)c1c(O)cc([O-])cc1C2=O
- reduced [NADPH--hemoprotein reductase]: GENERIC:11964; reactive part FMNH2 (CHEBI:57618)
- O2 [dioxygen]: CHEBI:15379; formula O2, charge 0; SMILES O=O
Right side:
- (1'S,5'R)-5'-hydroxyaverantin: CHEBI:71536; formula C20H20O8, charge 0; SMILES C[C@@H](O)CCC[C@H](O)c1c(O)cc2c(c1O)C(=O)c1c(O)cc(O)cc1C2=O
- oxidized [NADPH--hemoprotein reductase]: GENERIC:11965; reactive part FMN (CHEBI:58210)
- H2O [water]: CHEBI:15377; formula H2O, charge 0; SMILES O
Reaction SMILES (left to right): CCCCC[C@H](O)C1=C(O)C2=C(C=C1O)C(=O)C1=C(C2=O)C(O)=CC([O-])=C1.CC1=C(C)C=C2C(=C1)NC1=C(NC(=O)NC1=O)N2C[C@H](O)[C@H](O)[C@H](O)COP(=O)([O-])[O-].O=O>>C[C@@H](O)CCC[C@H](O)C1=C(O)C2=C(C=C1O)C(=O)C1=C(C2=O)C(O)=CC(O)=C1.CC1=C(C)C=C2C(=C1)/N=C1/C(=O)[N-]C(=O)N=C1N2C[C@H](O)[C@H](O)[C@H](O)COP(=O)([O-])[O-].[H]O[H]
Status: approved, chemically balanced.
Gene Ontology function: GO:0140395 averantin hydroxylase activity
Cross-references: MetaCyc RXN-9482; KEGG R10318

Enzymes curated in Swiss-Prot (2 proteins, 2 organisms):
- Aspergillus parasiticus (strain ATCC 56775 / NRRL 5862 / SRRC 143 / SU-1): aflG, Averantin hydroxylase (Q12732; experimental; PMID:8368836)
- Dothistroma septosporum (strain NZE10 / CBS 128990) (Red band needle blight fungus) (Mycosphaerella pini): avnA, Averantin hydroxylase (M2YJD1; by similarity)

Literature: PMID:9097431, PMID:8368836
